pyrimidine-specific ribonucleoside hydrolase
KEGG ortholog K01250
Symbol: rihA
EC: 3.2.2.-

## Reactions catalysed
  Uridine + H2O <=> Uracil + D-Ribose (R01080)
  Cytidine + H2O <=> Cytosine + D-Ribose (R02137)

## Pathways
  Pyrimidine metabolism (map00240)
  Metabolic pathways (map01100)
  Nucleotide metabolism (map01232)

## Genes in model organisms
  Escherichia coli K-12 MG1655: rihA

## Cross-references
  COG: COG1957

## References
  Petersen C and Moller LB. The RihA, RihB, and RihC ribonucleoside hydrolases of Escherichia coli. Substrate specificity, gene expression, and regulation. J Biol Chem 276:884-94 (2001) doi:10.1074/jbc.M008300200
